Automatic matches of the figure's words to Homo sapiens gene names (unchecked): PTS, GALP, XDH, XK, TKT, COMT, DMD

Caption: Schematic overview of the metabolic pathway for the biosynthesis of monocyclic aromatic chemicals. Abbreviations: 3-DHS, 3-dehydroshikimate; 4CL, 4-coumarate: CoA ligase; 4-HPAAL, 4-hydroxyphenylacetaldehyde; 4-HPP, 4-hydroxyphenylpyruvate; 6PG, 6-phosphogluconate; α-KG, Alpha-Ketoglutarate; AADC, aromatic amino acid decarboxylase; AcCoA, acetyl-CoA; ADH, endogenous aldehyde/alcohol dehydrogenase; ANTA, anthranilate; AroA, Epsp synthase; AroB, 3-dehydroquinate synthase; AroC, chorismate synthase; AroD, 3-dehydroquinate dehydratase; AroE, shikimate dehydrogenase; AroF/G/H, DAHP synthases; AroK/L, shikimate kinase; AroY, protocatechuate decarboxylase; C3H, cytochrome P450-dependent monooxygenase; CM, chorismate mutase; Comt, caffeate/5-hydroxyferulate 3/5-O-methyltransferase; CPADRP, 1-(o-carboxyphenylamino)-1′-deoxyribulose 5′-phosphate; DAHP, 3-deoxy-d-arabino-heptulosonate 7-phosphate; DAPDH, diaminopimelate dehydrogenase; DHQ, dehydroquinate; Dmd, Mandelate synthase; DpgA, D-p-4-hydroxy-phenylglycine aminotransferase; D-p-HPG, D-p-hydroxyphenylglycine; E4P, erythrose 4-phosphate; ECH, enoyl-CoA dehydratase; EPSP, 5-enolpyruvate-shikimate-3-phosphate; F1, 6BP, fructose-1,6-bisphosphate; F6P, fructose 6-phosphate; FbaAB, fructose 1,6-bisphosphate aldolase; FCS, feruloyl-CoA synthetase; FDC1, ferulate decarboxylase; FLDABCI, phenyllactate dehydratase; G3P, glyceraldehyde 3-phosphate; G6P, glucose 6-phosphate; GalP, galactose permease; Glk, glucokinase; GlpF, glycerol uptake facilitator; GlpK, glycerol kinase; Gly3P, sn-glycerol-3-phosphate; GlpD, glycerol 3-phosphate dehydrogenase; Gnd, 6-phosphogluconate dehydrogenase; HmaS, hydroxymandelate synthase; Hmo, 4-hydroxymandelate oxidase; HpaBC, p-hydroxyphenylacetate 3-hydroxylase; HPPR, hydroxyphenylpyruvate reductase; I3GP, (1S,2R)-1-C-(indol-3-yl) glycerol 3-phosphate); HQT, hydroxycinnamoyl-CoA quinate hydroxycinnamoyltransferase; ICS, isochorismate synthase; IPL, isochorismate pyruvate lyase; LeuDH, Leucine dehydrogenase; L-glm, L-glutamate; LigM, vanillate O-demethylase oxygenase; OAA, oxaloacetate; PAL, phenylalanine ammonia-lyase; PEP, phosphoenolpyruvate; PfkAB, phosphofructokinase; PGI, phosphoglucose isomerase; Pgl, 6-phosphogluconolactonase; PheA, prephenate dehydratase; PobA, p-hydroxybenzoate hydroxylase; PprA, phenylpyruvate reductase; PpsA, PEP synthase; PRAA, N-(5-phosphoribosyl)-anthranilate; PTS, phosphoenolpyruvate phosphotransferase system; PykAF, pyruvate kinase; R5P, ribose 5-phosphate; Ru5P, ribulose 5-phosphate; S3P, shikimate 3-phosphate; S7P, sedoheptulose 7-phosphate; SAA, Salvianate A; Ser, Serine; StyAB, styrene monooxygenase; StyC, styrene oxide isomerase; TAH, Tyramine hydroxylase; TalA/B, transaldolase; TAL, tyrosine ammonia-lyase; TCA, tricarboxylate cycle; TDC, Tyrosine decarboxylase; TktA/B, transketolase; TpiA, triosephosphate isomerase; TOH, Tyrosol hydroxylase; TPL, tyrosine phenol lyase; TrpA/B, Tryptophan synthase; TrpC, Indole-3-glycerol phosphate synthase; TrpD, Anthranilate phosphoribosyltransferase; TrpE, Anthranilate synthase; TyrA, chorismate mutase/prephenate dehydrogenase; TyrB, aromatic amino acid aminotransferase; TYO, Tyramine oxidase; UbiC, chorismate-pyruvate lyase; VanAB, vanillate O-demethylase oxygenase; VDH, vanillin dehydrogenase; Xdh, xylitol dehydrogenase; Xk, xylulokinase; Xr, xylose reductase; Xu5P, xylulose-5-phosphate; YddG, TyrP, PheP, transporters of aromatic amino acids; YdiB, quinate/shikimate dehydrogenase; Zwf, glucose-6-phosphate dehydrogenase
Paper: Microbial engineering for monocyclic aromatic compounds production. Guipeng Hu, et al. FEMS Microbiol Rev. 2025;49(NA). PMC11837758, F1
Pathway figure: The metabolic pathway for the biosynthesis of monocyclic aromatic chemicals
